Advances in Immunotherapy and the TGFB Resistance Pathway in Metastatic Bladder Cancer
Advances in Immunotherapy and the TGF-β Resistance Pathway in Metastatic Bladder Cancer. David J. Benjamin, et al. Cancers (Basel). 2021 Nov;13(22):5724. PMC8616345, F4

Current TGF-β signaling inhibitors being used in combination with ICI for human clinical trials (adapted from “TGF-β signaling”, by BioRender.com (2021). Retrieved from https://app.biorender.com/biorender-templates, accessed on 14 October 2021).

Automatic matches of the figure's words to Homo sapiens gene names (unchecked): SMAD7, SMURF2, SMAD4, SMAD2, SMAD3, TF
Automatic matches of the figure's words to Mus musculus gene names (unchecked): Smad7, Smurf2, Smad4, Smad2, Smad3
